# FCRL3
Type: protein
Organism: Homo sapiens
Identifier: Q96P31
Protein name: Fc receptor-like protein 3

Curated causal relations that act on it:
1. SRC (Proto-oncogene tyrosine-protein kinase Src) up-regulates the activity of FCRL3 by phosphorylation at Tyr722 (EEDDEENyENVPRVL), Tyr692 (HEELTVLySELKKTH), Tyr662 (PGDSNPIySQIWSIQ), Tyr650 (PMELEPMySNVNPGD).
  Evidence (PMID 12051764; in vitro): Tyrosine phosphorylation of SPAP2a by c-Src and in vitro. Tyrosine-phosphorylated SPAP2 is specifically associated with SH2 domain-containing tyrosine kinases Syk and Zap70 and SH2 domain-containing tyrosine phosphatases SHP-1 and SHP-2. Site-specific mutagenesis studies revealed that tyrosyl residues 650 and 662 embedded in the ITIMs are responsible for the binding of Syk and Zap70 while tyrosyl residues 692 and 722 embedded in the ITIMs are involved in interactions with SHP-1 and SHP-2.